Drug: Meclofenoxate hydrochloride (JP18)
KEGG drug D02243
Also called: Lucidril (TN)

Properties:
* Formula: C12H16ClNO3. HCl
* Exact mass: 293.0585
* Mol weight: 294.1743

Efficacy:
* Nootropic, Stimulant (central)

Classification:
* Anatomical Therapeutic Chemical (ATC) classification > N NERVOUS SYSTEM > N06 PSYCHOANALEPTICS > N06B PSYCHOSTIMULANTS, AGENTS USED FOR ADHD AND NOOTROPICS > N06BX Other psychostimulants and nootropics > N06BX01 Meclofenoxate
* Therapeutic category of drugs in Japan > 1  Agents affecting nervous system and sensory organs > 11  Agents affecting central nervous system > 119  Miscellaneous > 1190  Miscellaneous
* Drugs listed in the Japanese Pharmacopoeia > Chemicals

Comment:
* Therapeutic category: 1190
* ATC code: N06BX01
* Chemical structure group: DG00975

Cross-references:
* CAS: 3685-84-5
* PubChem: 7849302
* LigandBox: D02243
* NIKKAJI: J220.195J
